Automatic matches of the figure's words to Homo sapiens gene names (unchecked): EGFR, CTNNB1, SRC, GSK3B
Automatic matches of the figure's words to Mus musculus gene names (unchecked): Egfr, Ctnnb1, Src, Gsk3b, smc

Caption: Schematic showing the signal transduction pathways regulated by integrins in smooth muscle cells (SMC). Depending on the type of integrin and its expression on SMCs, they can trigger signals promoting synthetic or paradoxically a contractile SMC phenotype. Many of the reported SMC-specific integrins promote synthetic SMC phenotype. For example, integrin binding to extracellular matrix (ECM) or activation of growth factor receptors (GFr) facilitates downstream signaling events via FAK-Src, Akt, or ERK pathway, resulting in SMC proliferation and migration and neointimal migration hyperplasia. Abbreviations: ERK: extracellular signal-regulated kinase; ECM: extracellular matrix; EDA: extra domain A; FAK: focal adhesion kinase, Fn: Fibronectin; IGFR: insulin-like growth factor receptor; LN: Laminin; OPN: Osteopontin; PDGFR: platelet-derived growth factor receptor; VEGFR: vascular endothelial growth factor receptor; VN: Vitronectin.
Paper: Role of Integrins in Modulating Smooth Muscle Cell Plasticity and Vascular Remodeling: From Expression to Therapeutic Implications. Manish Jain, et al. Cells. 2022 Feb;11(4):646. PMC8870356, F1
Pathway figure: Integrins in Modulating Smooth Muscle Cell Plasticity and Vascular Remodeling: From Expression to Therapeutic Implications
